PPID: pathway-derived functional interactions
Reactome functional interaction network. Organism: Homo sapiens.

PPID is acted on by [catalysis] MAPK1, MAPK3.
PPID is acted on by [expression control] MAX, TCF7L2.
PPID is functionally linked, without direction, to [same complex, shared input] MYB.
PPID is functionally linked, without direction, to [same complex] ESR1, ESR2, HSP90AA1, HSP90AB1, PTGES3.